Organism: Bifidobacterium dentium Bd1
Source: RegPrecise 3
Regulator type: Transcription factor
Size: 5 genes in 1 operons
Method: comparative genomics reconstruction; positions are relative to the first gene's start codon

Regulated operons:
- hxlP-usp-hxlK-hxlA-hxlB. Sites: GTAGTTAACCGGTAAACAAA at -132 (score 6.3); ATAGTTAACCGGTAAACGAA at -97 (score 6.3). Genes: hxlP (BDP_0010): Predicted hexulose permease; usp (BDP_0011): Predicted sugar phosphate isomerase/epimerase; hxlK (BDP_0012): Predicted hexulose kinase; hxlA (BDP_0013): 3-hexulose 6-phosphate formaldehyde-lyase; hxlB (BDP_0014): Predicted 6-phospho-3-hexuloisomerase.

Regulon: HxlR regulon
Biological process: Hexulose metabolism
Regulator family: LacI
Regulator locus tag: BDP_0009
Regulog: HxlR - Bifidobacteriaceae
